Acute hemorrhagic conjunctivitis
KEGG disease H01421
Category: Viral infectious disease

Acute hemorrhagic conjunctivitis (AHC) is a highly contagious viral conjunctivitis first observed in 1969 in Ghana. Causative agents thus far identified are enterovirus 70 and coxsackievirus A24 variant in the genus Enterovirus, the family Picornaviridae of +ssRNA viruses.

Pathogens
  Human enterovirus 70
  Human coxsackievirus A24

Parent group
  Enterovirus infection

Classification
  Human diseases in ICD-11 classification > 01 Certain infectious or parasitic diseases > Certain other viral diseases > 1D84  Viral conjunctivitis
  Genome-based classification of infectious diseases > Viral infections > Infections caused by +ssRNA viruses
  Infectious diseases by law in Japan [br08406.html]

Cross-references
  ICD-11: 1D84.1
  MeSH: D003232

References
  Palacios G and Oberste MS. Enteroviruses as agents of emerging infectious diseases. J Neurovirol 11:424-33 (2005) doi:10.1080/13550280591002531
  Tavares FN et al. Acute hemorrhagic conjunctivitis and coxsackievirus A24v, Rio de Janeiro, Brazil, 2004. Emerg Infect Dis 12:495-7 (2006) doi:10.3201/eid1205.051173
  Oh MD et al. Acute hemorrhagic conjunctivitis caused by coxsackievirus A24 variant, South Korea, 2002. Emerg Infect Dis 9:1010-2 (2003) doi:10.3201/eid0908.030190
